Amiloride-sensitive sodium channel subunit gamma (gene SCNN1G, UniProt P51170, HMDBP02930, locus 16p12); also called ENaCG, Epithelial Na(+) channel subunit gamma, Gamma-ENaC, Gamma-NaCH, Nonvoltage-gated sodium channel 1 subunit gamma, SCNEG

Organism: Homo sapiens
Location: Multi-pass membrane protein; Apical cell membrane
General function: Involved in ligand-gated sodium channel activity
Specific function: Sodium permeable non-voltage-sensitive ion channel inhibited by the diuretic amiloride. Mediates the electrodiffusion of the luminal sodium (and water, which follows osmotically) through the apical membrane of epithelial cells. Controls the reabsorption of sodium in kidney, colon, lung and sweat glands. Also plays a role in taste perception
Domains: ASC (PF00858)

Associated metabolites:
Sodium; Triamterene; Amiloride (PMID 11344206, 11463765, 12396248, 12503866, 15547682)

Pathways:
Amiloride Action Pathway (SMP00133); Bendroflumethiazide Action Pathway (SMP00090); Blue diaper syndrome (SMP00583); Bumetanide Action Pathway (SMP00088); Chlorothiazide Action Pathway (SMP00078); Chlorthalidone Action Pathway (SMP00122); Cyclothiazide Action Pathway (SMP00103); Cystinuria (SMP00723); Eplerenone Action Pathway (SMP00135); Ethacrynic Acid Action Pathway (SMP00097); Furosemide Action Pathway (SMP00115); Glucose Transporter Defect (SGLT2) (SMP00184); Hartnup Disorder (SMP00189); Hydrochlorothiazide Action Pathway (SMP00100); Hydroflumethiazide Action Pathway (SMP00108); Iminoglycinuria (SMP00193); Indapamide Action Pathway (SMP00110); Kidney Function (SMP00483); Lysinuric Protein Intolerance (SMP00197); Lysinuric protein intolerance (LPI) (SMP00585); Methyclothiazide Action Pathway (SMP00081); Metolazone Action Pathway (SMP00105); Polythiazide Action Pathway (SMP00080); Quinethazone Action Pathway (SMP00091); Spironolactone Action Pathway (SMP00134); Torsemide Action Pathway (SMP00118); Triamterene Action Pathway (SMP00132); Trichlormethiazide Action Pathway (SMP00121)

Gene Ontology:
Component: cell part; integral to membrane; intrinsic to membrane; membrane; membrane part
Function: cation channel activity; ion channel activity; ion transmembrane transporter activity; substrate-specific transmembrane transporter activity; transmembrane transporter activity; sodium channel activity; amiloride-sensitive sodium channel activity; transporter activity
Process: sodium ion transport; monovalent inorganic cation transport; establishment of localization; transport; cation transport; ion transport

References:
PMID 15489334, PMID 16959974, PMID 10391210, PMID 9169421, PMID 11244092, PMID 12167593, PMID 10404817, PMID 12107247, PMID 7490094, PMID 7762608, PMID 8824247, PMID 7550319, PMID 19017867, PMID 18507830